# NCOA1 (nuclear receptor coactivator 1)

Organism: Homo sapiens
Source: TRRUST v2
Content: regulatory links found by sentence-based text mining and checked by hand

Activated targets (2):
- CDKN1A (cyclin dependent kinase inhibitor 1A): PMID 15286705
- EPO (erythropoietin): PMID 20368990
